Reaction: S-Adenosyl-L-methionine + Anthranilate <-> S-Adenosyl-L-homocysteine + O-Methylanthranilate (SABIO-RK)
KEGG Reaction: R10451
MetaNetX Reaction: MNXR113792
Rhea Reaction: 36104 36105 36103 36106
MetaCyc Reaction: RXN-14453

Zea mays: anthranilate O-methyltransferase (EC 2.1.1.277), AAMT2 (B6SU46). Source: Herbivore-induced SABATH methyltransferases of maize that methylate anthranilic acid using s-adenosyl-L-methionine (PMID 20519632).
  S-Adenosyl-L-methionine + Anthranilate => S-Adenosyl-L-homocysteine + O-Methylanthranilate; tissue leaf; recombinant; pH 7.5, 25 °C; Km(S-Adenosyl-L-methionine) 9.4e-05 M, concentration(S-Adenosyl-L-methionine) 0.001 M, kcat 0.37 s^-1, Km(Anthranilate) 0.000311 M, kcat/Km(Anthranilate) 1200 M^-1 s^-1
Zea mays: anthranilate O-methyltransferase (EC 2.1.1.277), AAMT1 (D9J0Z7). Source: Herbivore-induced SABATH methyltransferases of maize that methylate anthranilic acid using s-adenosyl-L-methionine (PMID 20519632).
  S-Adenosyl-L-methionine + Anthranilate => S-Adenosyl-L-homocysteine + O-Methylanthranilate; tissue leaf; recombinant; pH 7.5, 25 °C; concentration(S-Adenosyl-L-methionine) 0.001 M, kcat/Km(Anthranilate) 700 M^-1 s^-1, kcat 0.45 s^-1, Km(S-Adenosyl-L-methionine) 7.9e-05 M, Km(Anthranilate) 0.000641 M
Zea mays: anthranilate O-methyltransferase (EC 2.1.1.277), AAMT3 (D9J100). Source: Herbivore-induced SABATH methyltransferases of maize that methylate anthranilic acid using s-adenosyl-L-methionine (PMID 20519632).
  S-Adenosyl-L-methionine + Anthranilate => O-Methylanthranilate + S-Adenosyl-L-homocysteine; tissue leaf; recombinant; pH 7.5, 25 °C; Km(S-Adenosyl-L-methionine) 7.6e-05 M, concentration(S-Adenosyl-L-methionine) 0.001 M